Pathway figure: Rb Pathway and Cancer Therapeutics
Paper: The Rb Pathway and Cancer Therapeutics. Wei Du, et al. Curr Drug Targets. ;10(7):581-589. PMC3151466, F2

Caption: In mammals the E2F family is composed of eight E2F proteins, E2F1 through 8 and three DP proteins, DP1, DP2, and DP4. In Drosophila it consists of two E2Fs, dE2F1, dE2F2, and one DP protein, dDP. The eight mammalian E2F proteins can be divided into three groups: activating E2Fs (E2F1, E2F2, and E2F3), repressive E2Fs (E2F4 and E2F5), and Rb independent E2Fs (E2F6, E2F7, and E2F8). The mammalian activating E2Fs interact only with Rb. Similarly, the Drosophila activating E2F, dE2F1, interacts only with RBF. The mammalian repressive E2Fs interact with p107 and p130. In addition, E2F4 can also interact with Rb protein. Similarly, the Drosophila repressive E2F, dE2F2, interacts with both RBF and RBF2.
